an aldose (cpd43490) in ModelSEED biochemistry

Formed in:
- NAD + an alditol <=> NADH + H+ + an aldose (rxn48784)
- NADP + an alditol <=> NADPH + H+ + an aldose (rxn48785)
- O2 + an alditol <=> H2O2 + an aldose (rxn49716)